Relations of Homo sapiens GBA2 in HumanCyc, through Pathway Commons
The pairs below are inferred automatically from reactions and complexes. Any citations are for those, not for the pair itself.

GBA2 catalyses a step that follows the step catalysed by UGCG [PMID 8643456].
GBA2 catalyses a step that precedes the step catalysed by ACER1; ACER2; ADPGK [PMID 11489889, 17105727, 22219026, 23168256]; ASAH1; ASAH2 [PMID 11489889, 15845354, 16229686, 17105727]; B4GALT1 [PMID 11947697]; B4GALT2 [PMID 9405390]; GCK [PMID 1502186, 1545870, 1570017, 1871135, 7150652, 8325892 and 10 more]; H6PD [PMID 19804362]; HK1 [PMID 1637300, 1871135, 7150652, 7655856, 8325892, 8786021 and 8 more]; HK2 [PMID 1871135, 2177945, 7150652, 8325892, 8786021, 9493266 and 7 more]; HK3 [PMID 1871135, 7150652, 8325892, 8786021, 9493266, 11489889 and 6 more]; HKDC1 [PMID 1871135, 7150652, 8325892, 8786021, 9493266, 11489889 and 5 more]; LALBA [PMID 11947697]; UGCG [PMID 8643456]; UGT8 [PMID 9125199].
GBA2 controls consumption of beta-D-glucosyl-N-acylsphingosine [PMID 11489889, 17105727].
GBA2 controls production of D-glucopyranose; N-acylsphingosine.